Epilepsy, Cingulate
Organism: Homo sapiens
Source: DisGeNet, disease

Members (4):
CHRNA4, CHRNB2, KCNT1, SLC4A10